2-chloroacrylate degradation I (MetaCyc pathway; reactions matched in BKMS-react)

1. (S)-2-chloropropanoate + NADP+ = 2-chloroacrylate + NADPH + H+
   enzyme: 2-haloacrylate reductase (EC 1.3.1.103); 2-enoate reductase (EC 1.3.1.31)
   note: natural substrates
   ids: MetaCyc RXN-14536; BRENDA BR50610
2. L-2-monochloropropionate + H2O = D-lactate + HCl
   enzyme: 2-haloacid dehalogenase (configuration-inverting) (EC 3.8.1.10); (S)-2-haloacid dehalogenase (EC 3.8.1.2)
   note: natural substrates
   ids: MetaCyc RXN-15138; BRENDA BS363226
3. D-lactate + ubiquinone = pyruvate + ubiquinol
   enzyme: D-2-hydroxyacid dehydrogenase (quinone) (EC 1.1.5.10); D-lactate dehydrogenase (quinone) (EC 1.1.5.12) [Escherichia coli K-12 dld]
   note: natural substrates
   ids: MetaCyc DLACTDEHYDROGFAD-RXN; BRENDA BS426223
Gene names in square brackets are Swiss-Prot proteins with that EC number.